Moore2023 - Gloeocapsopsis dulcis model  (BioModels MODEL2303050001): Phenylalanine, tyrosine and tryptophan biosynthesis
Organism: Gloeocapsopsis dulcis
22 reactions.
The model assigns no subsystems; reactions are grouped by the KEGG pathway of their KEGG reaction, so a group may be only a fragment of its pathway.

reaction | equation | compartment | EC | gene rule | PMID
L-arogenate:NAD+ oxidoreductase | NAD + Pretyrosine => NADH + CO2 + L-Tyrosine | cytosol | 1.3.1.79, 1.3.1.43 | - | -
L-Tyrosine:2-oxoglutarate aminotransferase | 2-Oxoglutarate + L-Tyrosine <=> L-Glutamate + p-hydroxyphenylpyruvate | cytosol | 2.6.1.57, 2.6.1.1, 2.6.1.9, 2.6.1.5 | - | -
L-Phenylalanine:2-oxoglutarate aminotransferase | 2-Oxoglutarate + L-Phenylalanine <=> L-Glutamate + Phenylpyruvate | cytosol | 2.6.1.58, 2.6.1.5, 2.6.1.9, 2.6.1.1, 2.6.1.57 | - | -
Phosphoenolpyruvate:D-erythrose-4-phosphate C-(1-carboxyvinyl)transferase (phosphate hydrolysing, 2-carboxy-2-oxoethyl-forming) | H2O + Phosphoenolpyruvate + D-Erythrose4-phosphate => Phosphate + DAHP | cytosol | 4.1.2.15, 2.5.1.54 | - | -
2-Dehydro-3-deoxy-D-arabino-heptonate 7-phosphate phosphate-lyase (cyclyzing) | DAHP => Phosphate + 5-Dehydroquinate | cytosol | 4.2.3.4 | - | -
3-Dehydroquinate hydro-lyase | 5-Dehydroquinate => H2O + 3-Dehydroshikimate | cytosol | 4.2.1.10 | - | -
Shikimate:NADP+ 3-oxidoreductase | NADP + Shikimate <=> NADPH + H+ + 3-Dehydroshikimate | cytosol | 1.1.1.25, 1.1.1.282 | - | -
L-arogenate:NADP+ oxidoreductase | NADP + Pretyrosine => NADPH + CO2 + L-Tyrosine | cytosol | 1.3.1.78, 1.3.1.79 | - | -
ATP:shikimate 3-phosphotransferase | ATP + Shikimate => ADP + H+ + 3-phosphoshikimate | cytosol | 2.7.1.71 | - | -
Phosphoenolpyruvate:3-phosphoshikimate 5-O-(1-carboxyvinyl)-transferase | Phosphoenolpyruvate + 3-phosphoshikimate <=> Phosphate + 5-O--1-Carboxyvinyl-3-phosphoshikimate | cytosol | 2.5.1.19 | - | -
5-O-(1-Carboxyvinyl)-3-phosphoshikimate phosphate-lyase (chorismate-forming) | 5-O--1-Carboxyvinyl-3-phosphoshikimate => Phosphate + Chorismate | cytosol | 4.2.3.5 | - | -
Chorismate pyruvate-lyase (amino-accepting) | L-Glutamine + Chorismate => Pyruvate + L-Glutamate + H+ + Anthranilate | cytosol | 4.1.3.27 | - | -
N-(5-Phospho-D-ribosyl)anthranilate:pyrophosphate phosphoribosyl-transferase | Anthranilate + PRPP => PPi + H+ + N-5-phosphoribosyl-anthranilate | cytosol | 2.4.2.18 | - | -
N-(5-Phospho-beta-D-ribosyl)anthranilate ketol-isomerase | N-5-phosphoribosyl-anthranilate => 1-(2-carboxyphenylamino)-1-deoxyribulose 5-phosphate | cytosol | 5.3.1.24 | - | -
1-(2-Carboxyphenylamino)-1-deoxy-D-ribulose-5-phosphate carboxy-lyase(cyclizing) | H+ + 1-(2-carboxyphenylamino)-1-deoxyribulose 5-phosphate => H2O + CO2 + Indoleglycerol phosphate | cytosol | 4.1.1.48 | - | -
(1S,2R)-1-C-(indol-3-yl)glycerol 3-phosphate D-glyceraldehyde-3-phosphate-lyase | Indoleglycerol phosphate <=> Glyceraldehyde3-phosphate + indol | cytosol | 4.2.1.20, 4.1.2.8 | - | -
L-serine hydro-lyase (adding indole; L-tryptophan-forming) | L-Serine + indol => H2O + L-Tryptophan | cytosol | 4.2.1.20, 4.2.1.122 | - | -
L-serine hydro-lyase [adding 1-C-(indol-3-yl)glycerol 3-phosphate; L-tryptophan and glyceraldehyde-3-phosphate-forming] | L-Serine + Indoleglycerol phosphate => H2O + L-Tryptophan + Glyceraldehyde3-phosphate | cytosol | 4.2.1.20 | - | -
chorismate pyruvate-lyase (amino-accepting; anthranilate-forming) | NH3 + Chorismate => H2O + Pyruvate + H+ + Anthranilate | cytosol | 4.1.3.27 | - | -
Chorismate pyruvatemutase | Chorismate => Prephenate | cytosol | 5.4.99.5 | - | -
prephenate hydro-lyase (decarboxylating; phenylpyruvate-forming) | H+ + Prephenate => H2O + CO2 + Phenylpyruvate | cytosol | 4.2.1.91, 4.2.1.51 | - | -
Prephenate:NAD+ oxidoreductase(decarboxylating) | NAD + Prephenate => NADH + CO2 + p-hydroxyphenylpyruvate | cytosol | 1.3.1.12 | - | -